Candidate Homo sapiens genes, from OCR of the figure and alias matching: TREH, GPI, MGAM, UGP2, GLA, LALBA

Caption: Expression levels of differentially expressed genes related to galactose, starch and sucrose metabolism. (a) The biosynthetic and metabolic pathway for galactose, starch and sucrose. (b) Regulatory network of galactose, starch and sucrose biosynthesis and metabolism. The pink circle shows the top 10 genes identified by the CytoHubba algorithm. (c) Determination and characterization of DEMs content implicated in galactose, starch and sucrose biosynthesis and metabolism. The color scale from green to orange demonstrates expression values ranging from low to high. The column diagram depicts the mean metabolite content, with error bars reflecting the standard deviation (SD) of the means at n = 3. Different lowercase letters denote significant differences between months (p < 0.05)
Paper: Comprehensive physiological, transcriptomic, and metabolomic analyses revealed the regulation mechanism of evergreen and cold resistance of Pinus koraiensis needles. Yan Li, et al. BMC Plant Biol. 2024;24(NA). PMC11654293, F8
Pathway figure: Expression levels of differentially expressed genes related to galactose, starch and sucrose metabolism
